Target: PHF10
Organism: Homo sapiens
Identifier: Q8WUB8
Protein name: PHD finger protein 10

Regulation collected from pathway and interaction resources:
- AR (Androgen receptor) regulates transcription of PHF10 [HTRIdb; PMID 20610535]
- hsa-miR-409-3p targets the mRNA of PHF10 [miRTarBase, ncRDeathDB; PMID 22388101, 32547084]
- Binding partners, no direction known: APLP1 [HPRD, SPIKE; PMID 16169070]; CELSR2 [HPRD, SPIKE; PMID 16169070]; L3MBTL2 [HPRD, HuRI, IntAct, SPIKE; PMID 16189514, 25416956, 32296183]; SETDB1 [HPRD, SPIKE; PMID 16169070]; UNC119 [HPRD, SPIKE; PMID 16169070]; UTP14A [HPRD, SPIKE; PMID 16169070]

Intercellular roles and location: intracellular